ASAP1: pathway-derived functional interactions
Reactome functional interaction network. Organism: Homo sapiens.

ASAP1 acts on [activation] CLTA, CLTB, COPA, HRAS, KDELR2, KDELR3, RAC1, RHOA.
ASAP1 acts on and is inhibited (-) by [activation, inhibition] ARF1, GGA3.
ASAP1 is functionally linked, without direction, to [same complex, shared input] ARF4, EXOC1, EXOC2, EXOC3, EXOC4, EXOC5, EXOC6, EXOC7, EXOC8, PKD1, PTK2, RAB11A, RAB11FIP3, RAB3IP, RAB8A, RHO.
ASAP1 is functionally linked, without direction, to [same complex] CNGA2, CNGA4, CNGB1.
ASAP1 is functionally linked, without direction, to [same reaction] KDELR1.
ASAP1 is inhibited by (-) [inhibition] ARFGAP1.